Thomas2014 - The effect of aspirin resistance on platelet metabolism (constraint-based modelling) (BioModels MODEL1401290000): Sphingolipid Metabolism
Organism: an unnamed organism
2 reactions and 1 gene.

1. sphingomyelinase
   sphingosylphosphorylcholine (homo sapiens) cytosol + H2O cytosol => H+ cytosol + Choline phosphate cytosol + Sphingosine cytosol  (cytosol)

2. sphingosine kinase 2, EC 2.7.1.91
   Sphingosine cytosol + ATP cytosol => H+ cytosol + ADP cytosol + Sphingosine 1-phosphate cytosol  (cytosol)
   Genes: 56848